Reactive Oxygen Species (part 1 of 19)
Homo sapiens, Comparative Toxicogenomics Database, MeSH D017382

Reactive Oxygen Species affects the expression of mRNA:
- AHR, AP3M1, CAT, CEBPB, EGR1, ETS2, FOXA3, GCLC, GSR, GSTA1, GSTA2, GSTA3, GSTA4, HMOX1, ICAM1, JUND, KLF6, MAFG, MSH6, NR3C1, NR4A1, OGG1, SMAD3, SREBF1 (PMID 25800948)
- ALOX5AP, CYTL1, GJA1, MYC, SOX18, TERT (PMID 15761015)

Reactive Oxygen Species results in increased expression of mRNA:
- ATF3, CDKN1C, CDKN2D, FOSL1, GCLM, HMOX2, IKBKB, JUN, JUNB, KEAP1, MAF, MAFK, NFE2L2, STAT6, TEAD4 (PMID 25800948)
- FASLG, IL2, SOD2 (PMID 22429591)
- SCO2, TIGAR (PMID 21042727)
- AKR1C1 (PMID 9973208)
- AMBP (PMID 22096585)
- SOD1 (PMID 16424399)

Reactive Oxygen Species results in decreased expression of mRNA:
- BAD, BCL2, BCL3, CCNB2, CDK1, CDK3, CEBPA, CEBPD, CITED2, E2F3, FOXA1, FOXA2, FOXM1, NR2F2, PARP1, PTEN, TLR2, XBP1 (PMID 25800948)

Reactive Oxygen Species results in increased expression of protein:
- CD86, ICAM1 (PMID 29618713)
- FOS, JUN (PMID 12361705)
- GPX1, SOD2 (PMID 21042727)
- BAX (PMID 26884717)
- EDN1 (PMID 11603923)
- FAS (PMID 15382040)
- HMOX1 (PMID 26404762)
- IL6 (PMID 11950692)
- TP53 (PMID 10951577)

Reactive Oxygen Species results in increased activity of protein:
- CASP3 (PMID 16124896)
- CASP9 (PMID 26884717)
- EGR1 (PMID 23660334)
- JAK2 (PMID 20523355)
- MAPK14 (PMID 17237268)
- MMP2 (PMID 11929863)
- PRKAA1 (PMID 19442239)
- RALA (PMID 16964283)
- SOD1 (PMID 16424399)

Reactive Oxygen Species results in increased phosphorylation of protein:
- BCAR1, PTK2, PXN (PMID 11213483)
- MAPK1, MAPK3 (PMID 11916964)

Reactive Oxygen Species results in decreased expression of protein:
- BCL2 (PMID 26884717)
- CD44 (PMID 21833471)
- XRCC1 (PMID 16124896)

Reactive Oxygen Species affects the localization of protein:
- AIFM1 (PMID 18412143)
- TP53 (PMID 26884717)

Reactive Oxygen Species affects the secretion of protein:
- ATP5PF (PMID 15949477)

Reactive Oxygen Species results in decreased activity of protein:
- PON1 (PMID 16055108)

Reactive Oxygen Species results in increased expression of:
- PTGS2 (PMID 14514642)

Reactive Oxygen Species results in decreased localization of protein:
- S100A8 (PMID 21971985)

Interactions in context:
- [[Reactive Oxygen Species results in increased oxidation of dimethylselenide] which results in decreased expression of THY1-AS1 mRNA] which results in increased expression of AAK1 mRNA (PMID 33656867)
- ABCB6 protein results in decreased abundance of Reactive Oxygen Species (PMID 21266531)
- ABCC4 protein inhibits the reaction [2,6-dibromobenzoquinone results in increased abundance of Reactive Oxygen Species] (PMID 28885828)
- ABCC4 protein inhibits the reaction [2,6-dichloro-(1,4)benzoquinone results in increased abundance of Reactive Oxygen Species] (PMID 28885828)
- [[Reactive Oxygen Species results in increased oxidation of dimethylselenide] which results in increased expression of PICART1 mRNA] which results in increased expression of ACHE mRNA (PMID 33656867)
- [Estradiol results in increased activity of ACO2 protein] which results in decreased abundance of Reactive Oxygen Species (PMID 18354059)
- ADIPOQ protein results in decreased abundance of Reactive Oxygen Species (PMID 18931039)
- FTH1 protein affects the reaction [ADIPOQ protein results in decreased abundance of Reactive Oxygen Species] (PMID 18931039)
- SOD2 protein affects the reaction [ADIPOQ protein results in decreased abundance of Reactive Oxygen Species] (PMID 18931039)
- AGT protein modified form results in increased abundance of Reactive Oxygen Species (PMID 20015842, 28834606, 30354818)
- AGT protein results in increased abundance of Reactive Oxygen Species (PMID 18550065, 23994555)
- BCL2 mutant form promotes the reaction [AGT protein results in increased abundance of Reactive Oxygen Species] (PMID 23994555)
- candesartan inhibits the reaction [AGT protein results in increased chemical synthesis of Reactive Oxygen Species] (PMID 18551021)
- Flavonoids inhibits the reaction [AGT protein results in increased abundance of Reactive Oxygen Species] (PMID 23994555)
- Flavonoids inhibits the reaction [BCL2 mutant form promotes the reaction [AGT protein results in increased abundance of Reactive Oxygen Species]] (PMID 23994555)
- Niacin inhibits the reaction [AGT protein results in increased abundance of Reactive Oxygen Species] (PMID 18550065)
- Plant Extracts inhibits the reaction [AGT protein results in increased abundance of Reactive Oxygen Species] (PMID 23994555)
- Plant Extracts inhibits the reaction [BCL2 mutant form promotes the reaction [AGT protein results in increased abundance of Reactive Oxygen Species]] (PMID 23994555)
- SFRP5 protein inhibits the reaction [AGT protein modified form results in increased abundance of Reactive Oxygen Species] (PMID 28834606)
- AHR protein promotes the reaction [Ketoconazole inhibits the reaction [TNF protein results in increased abundance of Reactive Oxygen Species]] (PMID 21753779)
- [alpha-naphthoflavone results in decreased activity of AHR protein] inhibits the reaction [Tetrachlorodibenzodioxin results in increased abundance of Reactive Oxygen Species] (PMID 17669606)
- [sorbinil results in decreased activity of AKR1B1 protein] inhibits the reaction [Lipopolysaccharides results in increased abundance of Reactive Oxygen Species] (PMID 21334316)
- [zopolrestat results in decreased activity of AKR1B1 protein] inhibits the reaction [Antigens, Plant results in increased abundance of Reactive Oxygen Species] (PMID 21334316)
- [Hydrogen Peroxide results in increased abundance of Reactive Oxygen Species] which results in increased expression of AKR1C1 mRNA (PMID 19320734)
- [Hydrogen Peroxide results in increased abundance of Reactive Oxygen Species] which results in increased expression of AKR1C1 protein (PMID 19320734)
- [Hydrogen Peroxide results in increased abundance of Reactive Oxygen Species] which results in increased expression of AKR1C2 mRNA (PMID 19320734)
- [Hydrogen Peroxide results in increased abundance of Reactive Oxygen Species] which results in increased expression of AKR1C2 protein (PMID 19320734)
- AKR7A2 protein inhibits the reaction [Vitamin K 3 results in increased abundance of Reactive Oxygen Species] (PMID 22001351)
- [lead acetate results in increased expression of APEX1 protein] which results in increased abundance of Reactive Oxygen Species (PMID 23370007)
- APP protein results in increased abundance of Reactive Oxygen Species (PMID 19464278)
- [Copper co-treated with APP protein modified form] results in increased abundance of Reactive Oxygen Species (PMID 21706413)
- Ginkgo biloba extract inhibits the reaction [APP protein results in increased abundance of Reactive Oxygen Species] (PMID 19464278)
- ginkgolide B inhibits the reaction [APP protein results in increased abundance of Reactive Oxygen Species] (PMID 19464278)
- Quercetin inhibits the reaction [APP protein results in increased abundance of Reactive Oxygen Species] (PMID 19464278)
- AR protein affects the reaction [Androgens results in increased abundance of Reactive Oxygen Species] (PMID 17325745)
- AR protein affects the reaction [Metribolone results in increased abundance of Reactive Oxygen Species] (PMID 17325745)
- Reactive Oxygen Species affects the reaction [SOD2 protein affects the activity of AR protein] (PMID 18829485)
- [[Reactive Oxygen Species results in increased oxidation of dimethylselenide] which results in decreased expression of THY1-AS1 mRNA] which results in increased expression of ARHGAP30 mRNA (PMID 33656867)
- [[Reactive Oxygen Species results in increased oxidation of dimethylselenide] which results in increased expression of DLGAP1-AS2 mRNA] which results in decreased expression of ARLN mRNA (PMID 33656867)
- ATG5 protein results in decreased abundance of Reactive Oxygen Species (PMID 31926197)
- [ATP13A2 protein results in increased susceptibility to Paraquat] which results in increased abundance of Reactive Oxygen Species (PMID 22265822)
- Acetylcysteine inhibits the reaction [B2M protein modified form results in increased abundance of Reactive Oxygen Species] (PMID 21864514)
- B2M protein modified form results in increased abundance of Reactive Oxygen Species (PMID 21864514)
- Cyclosporine inhibits the reaction [Reactive Oxygen Species results in increased expression of BAX protein] (PMID 26884717)
- pifithrin inhibits the reaction [Reactive Oxygen Species results in increased expression of BAX protein] (PMID 26884717)
- [[[CD40LG protein co-treated with IL4 protein] results in increased abundance of Reactive Oxygen Species] which results in increased expression of and results in increased phosphorylation of and results in increased stability of TP53 protein] which results in decreased expression of BCL2 protein (PMID 27634759)
- pifithrin inhibits the reaction [Reactive Oxygen Species results in decreased expression of BCL2 protein] (PMID 26884717)
- [sanguinarine results in increased chemical synthesis of Reactive Oxygen Species] which results in decreased expression of BCL2 protein (PMID 23660334)
- [Sulindac results in increased abundance of Reactive Oxygen Species] which results in increased cleavage of BCL2 protein (PMID 17136320)
- [[[CD40LG protein co-treated with IL4 protein] results in increased abundance of Reactive Oxygen Species] which results in increased expression of and results in increased phosphorylation of and results in increased stability of TP53 protein] which results in increased expression of BCL2A1 protein (PMID 27634759)
- [[[CD40LG protein co-treated with IL4 protein] results in increased abundance of Reactive Oxygen Species] which results in increased expression of and results in increased phosphorylation of and results in increased stability of TP53 protein] which results in increased expression of BCL2L1 protein (PMID 27634759)
- [[[CD40LG protein co-treated with IL4 protein] results in increased abundance of Reactive Oxygen Species] which results in increased expression of and results in increased phosphorylation of and results in increased stability of TP53 protein] which results in decreased expression of BCL2L11 protein (PMID 27634759)
- BECN1 gene mutant form promotes the reaction [sodium arsenite results in increased abundance of Reactive Oxygen Species] (PMID 22869613)
- [[Reactive Oxygen Species results in increased oxidation of dimethylselenide] which results in increased expression of DLGAP1-AS2 mRNA] which results in increased expression of BEX2 mRNA (PMID 33656867)
- [Acetylcysteine results in decreased abundance of Reactive Oxygen Species] inhibits the reaction [sanguinarine results in increased cleavage of BID protein] (PMID 23660334)
- [[[CD40LG protein co-treated with IL4 protein] results in increased abundance of Reactive Oxygen Species] which results in increased expression of and results in increased phosphorylation of and results in increased stability of TP53 protein] which results in increased expression of BID protein (PMID 27634759)
- [[[Lithocholic Acid results in increased abundance of Reactive Oxygen Species] which results in increased localization of and results in increased activity of FAS protein] which results in increased activity of CASP8 protein] which results in increased cleavage of BID protein (PMID 19054763)
- [[[[Lithocholic Acid results in increased abundance of Reactive Oxygen Species] which results in increased localization of and results in increased activity of FAS protein] which results in increased activity of CASP8 protein] which results in increased cleavage of BID protein] which results in increased activity of CASP9 protein (PMID 19054763)
- [[[[[Lithocholic Acid results in increased abundance of Reactive Oxygen Species] which results in increased localization of and results in increased activity of FAS protein] which results in increased activity of CASP8 protein] which results in increased cleavage of BID protein] which results in increased activity of CASP9 protein] which results in increased activity of CASP3 protein (PMID 19054763)
- [sanguinarine results in increased chemical synthesis of Reactive Oxygen Species] which results in decreased expression of BIRC2 protein (PMID 23660334)
- [Sulindac results in increased abundance of Reactive Oxygen Species] which results in decreased expression of BIRC2 protein (PMID 17136320)
- [Sulindac results in increased abundance of Reactive Oxygen Species] which results in decreased expression of BIRC3 protein (PMID 17136320)
- [Sulindac results in increased abundance of Reactive Oxygen Species] which results in decreased expression of BIRC5 protein (PMID 17136320)
- BMI1 protein inhibits the reaction [Cisplatin results in increased abundance of Reactive Oxygen Species] (PMID 21445297)
- BRCA1 inhibits the reaction [Benzo(a)pyrene results in increased abundance of Reactive Oxygen Species] (PMID 22192953)
- NFE2L2 protein inhibits the reaction [BRCA1 inhibits the reaction [Benzo(a)pyrene results in increased abundance of Reactive Oxygen Species]] (PMID 22192953)
- [[Reactive Oxygen Species results in increased oxidation of dimethylselenide] which results in increased expression of DLGAP1-AS2 mRNA] which results in increased expression of C5AR1 mRNA (PMID 33656867)
- Acetylcysteine inhibits the reaction [Reactive Oxygen Species results in increased activity of CASP3 protein] (PMID 22710416)
- Acetylcysteine inhibits the reaction [[[Thimerosal results in increased abundance of Reactive Oxygen Species] which results in increased activity of CASP3 protein] which results in increased cleavage of PTK2 protein] (PMID 17888894)
- Ascorbic Acid inhibits the reaction [Reactive Oxygen Species results in increased activity of CASP3 protein] (PMID 16124896)
- benzyloxycarbonyl-valyl-alanyl-aspartic acid analog inhibits the reaction [[[Thimerosal results in increased abundance of Reactive Oxygen Species] which results in increased activity of CASP3 protein] which results in increased cleavage of PTK2 protein] (PMID 17888894)
- Cyclosporine inhibits the reaction [Reactive Oxygen Species results in increased activity of CASP3 protein] (PMID 26884717)
- [Eosine I Bluish results in increased abundance of Reactive Oxygen Species] which results in increased activity of CASP3 protein (PMID 22440610)
- [Fenretinide results in increased abundance of Reactive Oxygen Species] which results in increased activity of CASP3 protein (PMID 16124896)
- manganese(III)-tetrakis(4-benzoic acid)porphyrin inhibits the reaction [[XCT790 results in increased abundance of Reactive Oxygen Species] which results in increased activity of CASP3 protein] (PMID 19464277)
- pifithrin inhibits the reaction [Reactive Oxygen Species results in increased activity of CASP3 protein] (PMID 26884717)
- [sanguinarine results in increased chemical synthesis of Reactive Oxygen Species] which results in increased activity of CASP3 protein (PMID 23660334)
- [Thimerosal results in increased abundance of Reactive Oxygen Species] which results in increased activity of CASP3 protein (PMID 17888894)
- [[Thimerosal results in increased abundance of Reactive Oxygen Species] which results in increased activity of CASP3 protein] which results in increased cleavage of PTK2 protein (PMID 17888894)
- [Vorinostat results in increased activity of CASP3 protein] which results in increased abundance of Reactive Oxygen Species (PMID 21652541)
- [XCT790 results in increased abundance of Reactive Oxygen Species] which results in increased activity of CASP3 protein (PMID 19464277)
- manganese(III)-tetrakis(4-benzoic acid)porphyrin inhibits the reaction [[XCT790 results in increased abundance of Reactive Oxygen Species] which results in increased activity of CASP7 protein] (PMID 19464277)
- [XCT790 results in increased abundance of Reactive Oxygen Species] which results in increased activity of CASP7 protein (PMID 19464277)
- [[Lithocholic Acid results in increased abundance of Reactive Oxygen Species] which results in increased localization of and results in increased activity of FAS protein] which results in increased activity of CASP8 protein (PMID 19054763)
- manganese(III)-tetrakis(4-benzoic acid)porphyrin inhibits the reaction [[XCT790 results in increased abundance of Reactive Oxygen Species] which results in increased activity of CASP8 protein] (PMID 19464277)
- [XCT790 results in increased abundance of Reactive Oxygen Species] which results in increased activity of CASP8 protein (PMID 19464277)
- Cyclosporine inhibits the reaction [Reactive Oxygen Species results in increased activity of CASP9 protein] (PMID 26884717)
- manganese(III)-tetrakis(4-benzoic acid)porphyrin inhibits the reaction [[XCT790 results in increased abundance of Reactive Oxygen Species] which results in increased activity of CASP9 protein] (PMID 19464277)
- pifithrin inhibits the reaction [Reactive Oxygen Species results in increased activity of CASP9 protein] (PMID 26884717)
- [sanguinarine results in increased chemical synthesis of Reactive Oxygen Species] which results in increased activity of CASP9 protein (PMID 23660334)
- [XCT790 results in increased abundance of Reactive Oxygen Species] which results in increased activity of CASP9 protein (PMID 19464277)
- [Acetylcysteine results in decreased abundance of Reactive Oxygen Species] inhibits the reaction [Particulate Matter results in increased activity of CAT protein] (PMID 27246665)
- CAT inhibits the reaction [[Heterocyclic Compounds binds to Thiazoles] which results in increased abundance of Reactive Oxygen Species] (PMID 19014919)
- CAT protein affects the reaction [dihydrocapsaicin results in decreased abundance of Reactive Oxygen Species] (PMID 18818525)
- CAT protein inhibits the reaction [[Arsenic results in increased abundance of Reactive Oxygen Species] which results in increased expression of HIF1A protein] (PMID 21687637)
- CAT protein inhibits the reaction [[[Arsenic results in increased abundance of Reactive Oxygen Species] which results in increased expression of HIF1A protein] which results in increased expression of VEGFA mRNA] (PMID 21687637)
- CAT protein inhibits the reaction [[Arsenic results in increased abundance of Reactive Oxygen Species] which results in increased phosphorylation of and results in increased activity of MAPK1 protein] (PMID 21687637)
- CAT protein inhibits the reaction [[Arsenic results in increased abundance of Reactive Oxygen Species] which results in increased phosphorylation of and results in increased activity of MAPK3 protein] (PMID 21687637)
- CAT protein inhibits the reaction [Biological Products results in increased abundance of Reactive Oxygen Species] (PMID 28219700)
- CAT protein inhibits the reaction [CYP3A4 protein results in increased abundance of Reactive Oxygen Species] (PMID 21566342)
- CAT protein inhibits the reaction [epigallocatechin gallate analog results in increased abundance of Reactive Oxygen Species] (PMID 16115949)
- CAT protein inhibits the reaction [quinone results in increased abundance of Reactive Oxygen Species] (PMID 15795063)
- CAT protein inhibits the reaction [sodium arsenite results in increased abundance of Reactive Oxygen Species] (PMID 22869613)
- CAT protein inhibits the reaction [surfactin peptide results in increased abundance of Reactive Oxygen Species] (PMID 34850538)
- CAT protein inhibits the reaction [Tetrachlorodibenzodioxin results in increased abundance of Reactive Oxygen Species] (PMID 23152189)
- CAT protein inhibits the reaction [Tetradecanoylphorbol Acetate results in increased abundance of Reactive Oxygen Species] (PMID 16091123)
- CAT protein results in decreased abundance of Reactive Oxygen Species (PMID 28219700, 29984871)
- [dihydrocapsaicin results in decreased expression of CAT protein] which results in increased abundance of Reactive Oxygen Species (PMID 20417273)
- [dihydrocapsaicin results in increased expression of CAT protein] which results in decreased abundance of Reactive Oxygen Species (PMID 20417273)
- CCL11 protein promotes the reaction [Calcimycin affects the abundance of and affects the chemical synthesis of Reactive Oxygen Species] (PMID 12797483)
- IL5 protein promotes the reaction [CCL11 protein promotes the reaction [Calcimycin affects the abundance of and affects the chemical synthesis of Reactive Oxygen Species]] (PMID 12797483)
- RAC1 protein promotes the reaction [Reactive Oxygen Species promotes the reaction [TNF protein results in increased expression of CCL2 mRNA]] (PMID 14576080)
- Reactive Oxygen Species promotes the reaction [TNF protein results in increased expression of CCL2 mRNA] (PMID 14576080)
- CCL5 protein promotes the reaction [Calcimycin affects the abundance of and affects the chemical synthesis of Reactive Oxygen Species] (PMID 12797483)
- IL5 protein promotes the reaction [CCL5 protein promotes the reaction [Calcimycin affects the abundance of and affects the chemical synthesis of Reactive Oxygen Species]] (PMID 12797483)
- [[Bortezomib co-treated with Butyrates] results in increased abundance of Reactive Oxygen Species] which results in decreased expression of CCND1 protein (PMID 15173093)
- [[Bortezomib co-treated with Vorinostat] results in increased abundance of Reactive Oxygen Species] which results in decreased expression of CCND1 protein (PMID 15173093)
- 1,3-dihydroxy-4,4,5,5-tetramethyl-2-(4-carboxyphenyl)tetrahydroimidazole inhibits the reaction [CD28 protein results in increased abundance of Reactive Oxygen Species] (PMID 14607919)
- 2-aminoethoxydiphenylborane inhibits the reaction [CD28 protein results in increased abundance of Reactive Oxygen Species] (PMID 14607919)
- 5-diisopropoxyphosphoryl-5-methyl-1-pyrroline-N-oxide inhibits the reaction [CD28 protein results in increased abundance of Reactive Oxygen Species] (PMID 14607919)
- CD28 protein results in increased abundance of Reactive Oxygen Species (PMID 14607919)
- manganese(III)-tetrakis(4-benzoic acid)porphyrin inhibits the reaction [CD28 protein results in increased abundance of Reactive Oxygen Species] (PMID 14607919)
- acetovanillone inhibits the reaction [[Oxygen deficiency results in increased abundance of Reactive Oxygen Species] which results in increased expression of CD36 mRNA] (PMID 19640849)
- myxothiazol inhibits the reaction [[Oxygen deficiency results in increased abundance of Reactive Oxygen Species] which results in increased expression of CD36 mRNA] (PMID 19640849)
- [Oxygen deficiency results in increased abundance of Reactive Oxygen Species] which results in increased expression of CD36 mRNA (PMID 19640849)
- Rotenone inhibits the reaction [[Oxygen deficiency results in increased abundance of Reactive Oxygen Species] which results in increased expression of CD36 mRNA] (PMID 19640849)
- U 74389F inhibits the reaction [[Oxygen deficiency results in increased abundance of Reactive Oxygen Species] which results in increased expression of CD36 mRNA] (PMID 19640849)
- Acetylcysteine inhibits the reaction [[CD40LG protein co-treated with IL4 protein] results in increased abundance of Reactive Oxygen Species] (PMID 27634759)
- [CD40LG protein binds to and co-treated with CD40LG protein binds to and co-treated with CD40LG protein binds to and co-treated with diphenyleneiodonium] inhibits the reaction [Oxygen deficiency results in increased abundance of Reactive Oxygen Species] (PMID 22295117)
- [CD40LG protein binds to CD40LG protein binds to CD40LG protein] promotes the reaction [[Oxygen co-treated with Oxygen deficiency] results in increased abundance of Reactive Oxygen Species] (PMID 22295117)
- [CD40LG protein binds to CD40LG protein binds to CD40LG protein] which results in increased abundance of Reactive Oxygen Species (PMID 22295117)
- [CD40LG protein co-treated with IL4 protein] results in increased abundance of Reactive Oxygen Species (PMID 27634759)
- [[CD40LG protein co-treated with IL4 protein] results in increased abundance of Reactive Oxygen Species] which results in increased expression of and results in increased phosphorylation of and results in increased stability of TP53 protein (PMID 27634759)
- [[[CD40LG protein co-treated with IL4 protein] results in increased abundance of Reactive Oxygen Species] which results in increased expression of and results in increased phosphorylation of and results in increased stability of TP53 protein] which results in increased expression of DDR1 mRNA (PMID 27634759)
- [[[CD40LG protein co-treated with IL4 protein] results in increased abundance of Reactive Oxygen Species] which results in increased expression of and results in increased phosphorylation of and results in increased stability of TP53 protein] which results in increased expression of ICAM1 mRNA (PMID 27634759)
- [[[CD40LG protein co-treated with IL4 protein] results in increased abundance of Reactive Oxygen Species] which results in increased expression of and results in increased phosphorylation of and results in increased stability of TP53 protein] which results in increased expression of MCL1 protein (PMID 27634759)
- [[[CD40LG protein co-treated with IL4 protein] results in increased abundance of Reactive Oxygen Species] which results in increased expression of and results in increased phosphorylation of and results in increased stability of TP53 protein] which results in increased expression of MDM2 protein (PMID 27634759)
- [[[CD40LG protein co-treated with IL4 protein] results in increased abundance of Reactive Oxygen Species] which results in increased expression of and results in increased phosphorylation of and results in increased stability of TP53 protein] which results in increased expression of NR4A2 mRNA (PMID 27634759)
- [[[CD40LG protein co-treated with IL4 protein] results in increased abundance of Reactive Oxygen Species] which results in increased expression of and results in increased phosphorylation of and results in increased stability of TP53 protein] which results in increased expression of PTGS2 mRNA (PMID 27634759)
- [[[CD40LG protein co-treated with IL4 protein] results in increased abundance of Reactive Oxygen Species] which results in increased expression of and results in increased phosphorylation of and results in increased stability of TP53 protein] which results in increased expression of SCO2 protein (PMID 27634759)
- [[[CD40LG protein co-treated with IL4 protein] results in increased abundance of Reactive Oxygen Species] which results in increased expression of and results in increased phosphorylation of and results in increased stability of TP53 protein] which results in increased expression of SOCS1 mRNA (PMID 27634759)
- diphenyliodonium inhibits the reaction [[CD40LG protein binds to CD40LG protein binds to CD40LG protein] promotes the reaction [[Oxygen co-treated with Oxygen deficiency] results in increased abundance of Reactive Oxygen Species]] (PMID 22295117)
- diphenyliodonium inhibits the reaction [[CD40LG protein binds to CD40LG protein binds to CD40LG protein] which results in increased abundance of Reactive Oxygen Species] (PMID 22295117)
- Glutathione inhibits the reaction [[CD40LG protein co-treated with IL4 protein] results in increased abundance of Reactive Oxygen Species] (PMID 27634759)
- [Hydrogen Peroxide results in increased abundance of Reactive Oxygen Species] which results in increased expression of CD44 mRNA (PMID 24489904)
- [Hydrogen Peroxide results in increased abundance of Reactive Oxygen Species] which results in decreased expression of CDH1 mRNA (PMID 24489904)
- [[Reactive Oxygen Species results in increased oxidation of dimethylselenide] which results in increased expression of DLGAP1-AS2 mRNA] which results in decreased expression of CDH2 mRNA (PMID 33656867)
- [[Reactive Oxygen Species results in increased oxidation of dimethylselenide] which results in increased expression of LINC01679 mRNA] which results in increased expression of CELF3 mRNA (PMID 33656867)
- [cobaltous chloride results in increased chemical synthesis of Reactive Oxygen Species] which results in decreased expression of COL18A1 mRNA (PMID 13679210)
- [[Reactive Oxygen Species results in increased oxidation of dimethylselenide] which results in increased expression of PINCR mRNA] which results in increased expression of COL7A1 mRNA (PMID 33656867)
- Reactive Oxygen Species affects the reaction [Vanadates results in increased expression of CXCL2 mRNA] (PMID 10718115)
- CXCL9 protein results in increased activity of Reactive Oxygen Species (PMID 12517959)
- [CXCL9 protein results in increased activity of Reactive Oxygen Species] which results in decreased transport of Sodium (PMID 12517959)
- [CXCR3 protein results in increased expression of EGR1] which results in increased abundance of Reactive Oxygen Species (PMID 12517959)
- CYP1A1 protein affects the reaction [3-nitrobenzanthrone results in increased abundance of Reactive Oxygen Species] (PMID 17477947)
- [CYP1A1 protein results in increased susceptibility to bisphenol AF] which results in increased abundance of Reactive Oxygen Species (PMID 35395335)
- CYP2E1 protein results in increased chemical synthesis of Reactive Oxygen Species (PMID 10498651)
- [CYP2E1 protein results in increased metabolism of Ethanol] which results in increased abundance of Reactive Oxygen Species (PMID 18845238)
- [Ethanol co-treated with CYP2E1 protein] results in increased abundance of Reactive Oxygen Species (PMID 22222162)
- Fomepizole inhibits the reaction [[CYP2E1 protein results in increased metabolism of Ethanol] which results in increased abundance of Reactive Oxygen Species] (PMID 18845238)
